Organism: Homo sapiens
EC: 6.2.1.-; 6.2.1.3

Reactions catalysed:
Phytanic acid + Adenosine triphosphate + Coenzyme A => Phytanoyl-CoA + Adenosine diphosphate + Pyrophosphate

Function:
Acyl-CoA synthetase probably involved in bile acid metabolism. Proposed to activate C27 precurors of bile acids to their CoA thioesters derivatives before side chain cleavage via peroxisomal beta-oxidation occurs. In vitro, activates 3-alpha,7-alpha,12-alpha-trihydroxy-5-beta-cholestanate (THCA), the C27 precursor of cholic acid deriving from the de novo synthesis from cholesterol. Does not utilize C24 bile acids as substrates. In vitro, also activates long- and branched-chain fatty acids and may have additional roles in fatty acid metabolism. May be involved in translocation of long-chain fatty acids (LFCA) across membranes (By similarity).

Enzyme or complex: Very long-chain acyl-CoA synthetase (SLC27A2, UniProt O14975)